# References for The Transmembrane Protein 223 (TMEM223) Family (TC 8.A.115)

Jami, S., J.R. Deuis, T. Klasfauseweh, X. Cheng, S. Kurdyukov, F. Chung, A.L. Okorokov, S. Li, J. Zhang, B. Cristofori-Armstrong, M.R. Israel, R.J. Ju, S.D. Robinson, P. Zhao, L. Ragnarsson, &.#.1.9.7.;. Andersson, P. Tran, V. Schendel, K.L. McMahon, H.N.T. Tran, Y.K. Chin, Y. Zhu, J. Liu, T. Crawford, S. Purushothamvasan, A.M. Habib, D.A. Andersson, L.D. Rash, J.N. Wood, J. Zhao, S.J. Stehbens, M. Mobli, A. Leffler, D. Jiang, J.J. Cox, S.G. Waxman, S.D. Dib-Hajj, G. Gregory Neely, T. Durek, and I. Vetter. (2023). Pain-causing stinging nettle toxins target TMEM233 to modulate Na1.7 function. Nat Commun 14: 2442.
Mallmann, R., K. Ondacova, L. Moravcikova, B. Jurkovicova-Tarabova, M. Pavlovicova, L. Lichvarova, V. Kominkova, N. Klugbauer, and L. Lacinova. (2019). Four novel interaction partners demonstrate diverse modulatory effects on voltage-gated Ca2.2 Ca channels. Pflugers Arch. [Epub: Ahead of Print]